Chlorophyllide a Biosynthesis

ModelSEED biochemistry holds 20 reactions in this class.

Broader classes: Chlorophyll Biosynthesis; Porphyrin Compound Biosynthesis; Cofactor, Prosthetic Group, Electron Carrier, and Vitamin Biosynthesis

Pathways whose reactions all fall in this class (3):
- 3,8-divinyl-chlorophyllide a biosynthesis I (aerobic, light-dependent) (11 reactions)
- 3,8-divinyl-chlorophyllide a biosynthesis II (anaerobic) (12 reactions)
- 3,8-divinyl-chlorophyllide a biosynthesis III (aerobic, light independent) (10 reactions)